Protein complexes predicted from mass spectrometry experiments, hu.MAP 3.0, confidence level 6 of 6 (1 is the highest)
Organism: Homo sapiens
Each line gives the genes, then the name.

CDH16, DCBLD1 -> Complex 11598.1
DPYSL4, DPYS, CRMP1, DPYSL3, DPYSL2, TTLL6, DPYSL5, SLC12A5 -> Complex 11599.1
CCDC25, SLC25A32 -> Complex 11600.1
OR7A5, GADL1, SLC25A42 -> Complex 11601.1
MEN1, UTY, KMT2D, SETD1A, KDM6A, HCFC1, ATN1, C21orf58, WDR5, KMT2A, NCOA6, RBBP5, ZXDC, PAXIP1, KMT2C, BOD1L1, BOD1, AK7, PAGR1, DPY30, CXXC1, ASH2L, KMT2B, SETD1B, HCFC2 -> Complex 11602.1
SLC17A2, LRRC8D, ANO10, ATP8A1 -> Complex 11603.1
CACNG1, ZC2HC1B, TMEM222, MFSD1 -> Complex 11604.1
HEPACAM2, TNFRSF10A, TNFRSF10B, SLITRK3, ERBB2, PTPRF, FGFR1, IFNGR1, JAK1, PTPRD, ACVR2A, EPHA2, AXL, FLT4, BMPR1A, ACVR1B, TGFBR2, PTGER3, RAB13, MFAP3, CSNK1G2, DLK1, CD83, DDR1, FADD, PTPRS, ACVR2B, CASP8, TRAM2, UGCG, TIGIT, TMEM52B, TREML2, RHBDF2, IL20RB, LRP10, PLEKHH3, LAPTM4B, TMEM200A, TICAM2, RNF149, PROKR1, RNF128, RNF133, KCNE4, PTPRN2, RELT, ADIPOR1, SLC25A38, MRAP2, LRRIQ1, MYADM, OSMR, NDFIP1, SYT11, LGR4, PCDHAC1, MANSC1, CD320, PLCB1, NDFIP2, MS4A12, GPR83, FHOD1 -> Complex 11605.1
WNT11, MSMB, RETNLB -> Complex 11606.1
ODAM, EPB42, NISCH -> Complex 11607.1
DOT1L, SETDB2, SENP7 -> Complex 11608.1
CENPE, BFSP1, BFSP2, CCDC185, MPHOSPH9 -> Complex 11609.1
HTRA3, SCGB2A2, NOMO2, ADAMTS17, ADAMTS19, GASK1A -> Complex 11610.1
MXI1, MXD4 -> Complex 11611.1
LRRC20, SUGT1 -> Complex 11612.1
A0A804HJA4, CYP2J2, TMEM267, MINDY2 -> Complex 11613.1
MGST1, CD300C -> Complex 11614.1
NICOL1, GADL1, LRRC52, NETO1, OR10A4, CRLF2 -> Complex 11615.1
TBX1, RIPPLY3, TLE1, TLE2, TLE3, TLE4, EN1, TLE5, RIPPLY1, HES1, HLX, RIPPLY2, TIFA, HES4 -> Complex 11616.1
ZNF316, ZNF749, ZNF623, SP2, EFEMP1, ZNF77, ZNF664, VWCE, FIZ1, UNK, ZNF696, ZNF358, ZNF391 -> Complex 11617.1
NICOL1, LRRC52, NETO1 -> Complex 11618.1
HRC, UBALD2, ZNF430 -> Complex 11619.1
CALB1, TMF1, RABEP1, GRIPAP1, CCDC183, CCDC186, RABGEF1 -> Complex 11620.1
MSGN1, MYOG, TCF4, TCF3, MYF6, ID1, ID4, ASCL1, ID2, ID3, NHLH2, MESP2, NEUROD1, TWIST1, ASCL4, TCF24, TWIST2, NEUROG1, FERD3L, TCF12, NEUROD4, ASCL3, MACF1 -> Complex 11621.1
KIAA0930, KLHL11, SNCAIP -> Complex 11622.1
UNC119B, PDE8A, PDE9A, SPDEF, PDE8B, UNC119, RFTN1, ATG2A, AVPI1, DENND4C, NPHP3, MACIR, PSKH2, SLA2, PRDM16, PALD1, LZTS1 -> Complex 11623.1
A0A5H1ZRP1, AP2A2, AAGAB, CCDC32 -> Complex 11624.1
ACADM, HYI, ZNF319 -> Complex 11625.1
HMX2, DPYSL4, SYN3, DCLK1, EDIL3, SNAP91, MAPT, MAP2, NCAM1, SYN1, RAB3A, ATP4A, SYT1, CALB2, GRIA2, GPM6A, CDH13, GNG2, SNAP25, STX1B, STXBP1, VSNL1, DNM1, CNTN1, GPM6B, DPYS, CRMP1, DPYSL3, OPCML, DPYSL2, DCLK2, TTLL6, SYN2, ART4, RAB3C, H2BC13, DPYSL5, SLC12A5, NTM, NDRG4, HPCAL4, SIGLEC9 -> Complex 11626.1
HINT1, GMFB, CDKL1, PIN1, CDKL4, DDHD1, SYAP1 -> Complex 11627.1
KRT8, FA2H, FGF14, GEMIN8, DDX20 -> Complex 11628.1
PIK3CD, PIK3R2, IRS4, PIK3R1, PIK3CA, PIK3CB, UBQLNL, PIK3R3, NYAP2, IRS2 -> Complex 11629.1
SMAP2, SLC22A12 -> Complex 11630.1
MCFD2, R3HDML -> Complex 11631.1
TEX28, TMCC2, TMCC1, HDGFL3 -> Complex 11632.1
ATP9B, MAPKBP1, CAPN15, STAM2, SLITRK3, TJP3, MERTK, ARHGAP29, MEAK7, NBEAL1, PRICKLE2, GPBP1, GRAMD2A, ANKRD18A, SLC22A15, TC2N, RIN3, NKD1, RUNDC1, RNF125, GRAMD2B, MARK4, PRICKLE1, SLC30A3, MAPKAP1, MOV10L1, AGXT2, SPRY4, RIMS4, CSNK1G1, PLCB1, DACT1, ANKIB1, ZNRF3, RNF6, DIP2C, MYRF, PTCH2, KCNE3 -> Complex 11633.1
TRIM44, DACH2, DACH1, TRIM17 -> Complex 11634.1
DLL1, POU6F2 -> Complex 11635.1
SERPINB5, GPR18, CCDC82 -> Complex 11636.1
PGGT1B, AMMECR1L, HEYL, MACF1 -> Complex 11637.1
